A lipid-related gene of Mus musculus (LIPID MAPS Proteome Database).

Similarity: Belongs to the Nudix hydrolase family.
GO function: diphosphoinositol-polyphosphate diphosphatase activity (IEA)
Domains: NUDIX hydrolase domain; NUDIX hydrolase domain-like; NUDIX hydrolase, conserved site

The entry described above is Nudt4, nudix (nucleoside diphosphate linked moiety X)-type motif 4 (Mus musculus).